MT1L (Homo sapiens): relations recorded in Comparative Toxicogenomics Database
Gene-to-gene relations here were derived automatically, often by joining two papers through a shared chemical. They need not mean that one gene acts on the other.

MT1L controls expression of AREG [PMID 15866122]; IGFBP3 [PMID 15866122]; ITGB4 [PMID 15866122]; VEGFA [PMID 15845615].
MT1L has its expression controlled by PGR; ZNF366 [PMID 20008677].
MT1L is affected by (-)-epigallocatechin 3-gallate [PMID 35701726]; 1,1,1-Trichloro-2-(o-chlorophenyl)-2-(p-chlorophenyl)ethane [PMID 26022396]; 17beta-estradiol [PMID 17982697, 22574217]; 2,3',4,4',5-Pentachlorobiphenyl [PMID 26022396]; 2,3,7,8-tetrachlorodibenzodioxine [PMID 30096437]; 2-palmitoylglycerol [PMID 37199045]; 3,3',4,4',5-pentachlorobiphenyl [PMID 26022396]; 3,6-diaminoacridine [PMID 30818834]; 4-phenylbutyric acid [PMID 14583596]; 5-aza-2'-deoxycytidine [PMID 30818834]; Arsenic Trioxide [PMID 15725085]; Copper [PMID 24690739]; DDD [PMID 26022396]; DDE [PMID 26022396]; DDT [PMID 26022396]; Gold [PMID 25523186]; N,N,N',N'-tetrakis(2-pyridylmethyl)ethylenediamine [PMID 17622302]; N,N-diethyl-m-toluamide [PMID 28991164]; Nonylphenol [PMID 17304841]; Resveratrol [PMID 11507064]; S-methyl methanethiosulfonate [PMID 9879984]; U0126 [PMID 15103026]; Zinc deficiency [PMID 15226459, 16870260, 17622302]; aflatoxin B1 [PMID 21641981]; aldicarb [PMID 9126867].
MT1L is affected by aldrin [PMID 26022396]; alpha-hexachlorocyclohexane [PMID 26022396]; ammonium sulfate [PMID 9879984]; azaspiracid [PMID 28939011]; bendiocarb [PMID 9126867]; benzo[a]pyrene [PMID 20064835, 21871943, 26022396, 27901495]; beta-hexachlorocyclohexane [PMID 26022396]; bortezomib [PMID 30818834]; butanal [PMID 26079696]; cadmium atom [PMID 22562489, 24376830, 31738976, 35301059]; cadmium dichloride [PMID 19426795]; cadmium sulfate [PMID 12064557, 14676411, 21783983]; carbaryl [PMID 9126867]; carfilzomib [PMID 30818834]; cobalt dichloride [PMID 19320972]; copper(II) chloride [PMID 17211630]; copper(II) oxide [PMID 22077320]; delta-hexachlorocyclohexane [PMID 26022396]; dexamethasone [PMID 16144937, 25047013]; dieldrin [PMID 26022396]; disulfiram [PMID 24690739]; doxorubicin [PMID 16579640, 29803840]; dydrogesterone [PMID 16045524]; endocrine disruptor [PMID 25198161]; endrin [PMID 26022396].
MT1L is affected by fenpyroximate [PMID 30818834]; fipronil [PMID 28991164]; fluoxastrobin [PMID 30818834]; gamma-linolenic acid [PMID 20664735]; heptachlor [PMID 26022396]; hexachlorocyclohexane [PMID 26022396]; kresoxim-methyl [PMID 30818834]; malathion [PMID 37047231]; medroxyprogesterone acetate [PMID 18497975]; methomyl [PMID 9126867]; methoxyacetic acid [PMID 15103026, 18486176]; mifepristone [PMID 1544902, 15103026, 15845615, 15870863, 26022396]; motexafin gadolinium [PMID 15867382]; oxamyl [PMID 9126867]; parathion [PMID 17982697]; pentachlorophenol [PMID 17304841]; pentanal [PMID 26079696]; perfluorooctane-1-sulfonic acid [PMID 27589886]; perfluorooctanoic acid [PMID 27589886]; pesticide [PMID 26022396]; phenanthrene [PMID 26022396]; picoxystrobin [PMID 30818834]; poly(ethylene glycol) [PMID 24888373]; potassium chloride [PMID 9879984]; progesterone [PMID 9710597, 15806153, 15866122, 16198674, 16284289, 20008677].
MT1L is affected by progestin; promegestone [PMID 15103026, 20008677, 30818834, 30951782]; propoxur [PMID 9126867]; pyrene [PMID 26022396]; pyridaben [PMID 30818834]; rotenone [PMID 30818834]; silicon dioxide [PMID 23806026, 25895662]; sodium arsenite [PMID 9879984, 12377979, 17173375, 22714537, 24516582, 34032870]; sodium chloride [PMID 9879984]; tibolone [PMID 16011840]; toxaphene [PMID 26022396]; trifloxystrobin [PMID 30818834]; vorinostat [PMID 30818834]; zinc dichloride [PMID 16870260]; zinc sulfate [PMID 15226459]; ziram [PMID 32870474].